Relations of Homo sapiens THUMPD2 in Comparative Toxicogenomics Database, through Pathway Commons
This database curates links between chemicals and genes. Its gene-to-gene pairs are inferred by rule, often only because both genes are linked to the same chemical, so the cited papers may not show a direct effect.

THUMPD2 has its state changed by AQP7 [PMID 11972053, 32406909]; AQP9 [PMID 11972053, 19341753, 32406909]; AS3MT [PMID 28537708, 32406909]; CTSL [PMID 23968587, 32406909]; GSTO1 [PMID 16930657, 32406909]; PNP [PMID 12928150, 19248796, 32406909]; SLCO1B1 [PMID 16479312, 32406909].
THUMPD2 is affected by N(alpha)-methyl-L-tryptophan [PMID 31054353]; arsenite(3-) [PMID 32406909]; benzo[a]pyrene [PMID 27901495]; cylindrospermopsin [PMID 24921660]; dicrotophos [PMID 28302478]; leflunomide [PMID 28988120]; methyl methanesulfonate [PMID 23649840, 26011545].
THUMPD2 is in a complex with G3BP1.